MNXR132428: reaction in the MetaNetX namespace

Reaction: Receptor-ligand complex = Mineralocorticoid receptor + cortisol
Not balanced or not checked.

The same reaction in each source database:
- SABIO-RK 13885: Cortisol + Mineralocorticoid receptor = Receptor-ligand complex
